3-oxo-cis-D9-hexadecenoyl-ACPs (cpd22076) in ModelSEED biochemistry

formula C27H47N2O9PRS, charge -2; SMILES *[NH2+][C@@H](COP(=O)([O-])OCC(C)(C)[C@@H](O)C(=O)NCCC(=O)NCCSC(=O)CC(=O)CCCCC/C=C\CCCCCC)C(*)=O

Synonyms: O-[S-3-oxo-(9Z-hexadecenoylpantetheine)-4'-phosphoryl]-L-serine residue; a (9Z)-3-oxohexadec-9-enoyl-[acp]; a 3-oxo-cis-delta9-hexadecenoyl-[acp]; a 3-oxo-cis-delta9-hexadecenoyl-[acyl-carrier-protein]

MetaCyc 3-oxo-cis-D9-hexadecenoyl-ACPs; ChEBI 138406; BiGG 3ocpalm9eACP

Formed in:
- 2 H+ + Malonyl-acyl-carrierprotein- + Cis-Delta7-tetradecenoyl-ACPs <=> CO2 + ACP + 3-oxo-cis-D9-hexadecenoyl-ACPs (rxn21012, EC 2.3.1.41)
Consumed in:
- NADPH + 3-oxo-cis-D9-hexadecenoyl-ACPs <=> NADP + 3-hydroxy-cis-D9-hexaecenoyl-ACPs (rxn21013, EC 1.1.1.100)